enviPath rule aromatic-aliphatic Ether + dialiphatic Ether > Phenol derivative + Aldehyde + Alcohol + Aldehyde: [H][C:4]([#6:7])([#6:8])@-[#8:1]@-[#6:3](-[#6:6])-[#6:9]>>[#6:6]-[#6:3](-[#6:9])-[#8:1].[#6:7]-[#6:4](-[#6:8])=O

[H][C:4]([#6:7])([#6:8])@-[#8:1]@-[#6:3](-[#6:6])-[#6:9]
[#6:6]-[#6:3](-[#6:9])-[#8:1].[#6:7]-[#6:4](-[#6:8])=O